Complex: Box C/D snoRNA-Guided RNP methyltransferase complex, FBLL1 variant
Organism: Homo sapiens
Complex Portal accession: CPX-26377
Also called: FBLL1-RNP complex; FBLL1-Methyltransferase complex
Assembly: Heteroheptamer

Small nucleolar RNA (snoRNA) dependent 2'-O-methyltransferase complex. Upon forming a snoRNP complex with a box C/D snoRNA and other core proteins, FBLL1 transfers a methyl group to the 2'-hydroxyl of the ribose moiety in substrate RNAs. Complex plays a role in pre-rRNA cleavage and in 2'-O-methylation of nucleotides at specific positions in rRNAs, snoRNAs, and other RNAs during maturation. Loss of FBLL1 in neurons is detrimental to 2'-O-methylation of GAP43 (P17677) mRNA and results in repressed neuronal differentiation, possibly contributing to human diseases linked to nucleotide methylation.

Properties: The 70-120 nucleotides long snoRNAs box C/D core motifs are evolutionarily conserved sequence elements (RUGAUGA/CUGA) brought close together by short stems to form a hairpin shape with a large internal loop. Box C/D snoRNAs form a kink-turn secondary structure motif with a 7-21 nucleotide guide region upstream of the D box that is complementary to target RNAs. Complex formation begins with snoRNA's kink-turn's interaction with SNU13, leading to a structure that helps position the snoRNA in an active conformation and attracts snoRNP proteins, FBL and NOP58, followed by NOP56. NOP56 and NOP58 are paralogous proteins that contain NOP and coiled-coil domains which bind to 15.5K-box C/D snoRNA complexes via the NOP domain, while their coiled coil domains enable heterodimerization. The NOP56 and NOP58 N-terminal domains each recruit one copy of fibrillarin to the snoRNP complex. The RNA component of the complex functions in substrate binding by base pairing with the target site and also acting as a scaffold to coordinate the organization of the complex.

Gene Ontology: box C/D methylation guide snoRNP complex (GO:0031428); O-methyltransferase activity (GO:0008171); nucleolus (GO:0005730); rRNA 2'-O-methylation (GO:0000451); neuron differentiation (GO:0030182); mRNA modification (GO:0016556)

Components:
1. FBLL1 (RNA 2'-O-methyltransferase FBLL1, UniProt A6NHQ2), 2 copies
2. C/D box small nucleolar RNA (CHEBI:133335)
3. S-adenosyl-L-methioninate (CHEBI:67040)
4. NOP56 (Nucleolar protein 56, UniProt O00567), 1 copy
5. SNU13 (NHP2-like protein 1, UniProt P55769), 2 copies
6. NOP58 (Nucleolar protein 58, UniProt Q9Y2X3), 1 copy

EC: 2.1.1.-
Evidence: biological system reconstruction evidence based on inference from background scientific knowledge used in manual assertion (ECO:0005547)
References: PMID 39570315, PMID 12007400, PMID 36741964, PMID 39000310